ITGA6 (integrin, alpha 6)
Signalling relations curated in SPIKE. Organism: Homo sapiens.

Member of: alpha6beta4 integrin (complex); Integrin, alpha/beta1 (complex); Integrins, alpha (family)
Interacts with: ANPEP [PMID 2649503]; PDIA3 (IP) [PMID 17170699]; CD151 [PMID 10811835]; COL17A1 [PMID 7790367]; ITGB1 (IP) [PMID 2649503]; ITGB4 [PMID 9660880]